Possible Homo sapiens genes, matched automatically to the figure's text: DKK1, WIF1, LRP6, LRP5, APC, GSK3B, CTNNB1, CD44, CCND1

Caption: Wnts bind to their receptors Fzd/Lrp5/6, recruit Dvl and block the destruction complex from degrading cytosolic β‐catenin. Stabilized β‐catenin translocates to the nucleus where it interacts with LEF/TCF to activate Wnt target genes. Wnt antagonists such as Dkk, sFRPs, WIF1 and sclerostin block Wnt signalling by binding and blocking Wnt ligands or their receptors. Norrin and R‐spondins promote Wnt activity by binding or stabilizing membrane availability of Fzd/Lrp5/6. Pygo promotes Wnt signalling by activating transcription via interactions with the complex of proteins bound to the LEF/TCF transcription factors.
Paper: Wnt pathway regulation of intestinal stem cells. Amanda T. Mah, et al. J Physiol. 2016 Sep 1;594(17):4837-4847. PMC5009769, Figure 1
Pathway figure: Wnt pathway regulation of intestinal stem cells
